Pathway: methylglyoxal degradation
Organism: Brucella anthropi (strain ATCC 49188 / DSM 6882 / CCUG 24695 / JCM 21032 / LMG 3331 / NBRC 15819 / NCTC 12168 / Alc 37) (Ochrobactrum anthropi)

Class: Secondary metabolite metabolism

Sub-pathway: (R)-lactate from methylglyoxal
Step 2 of 2: Hydroxyacylglutathione hydrolase, gene gloB (Oant_0923), UniProt A6WXE0, EC 3.1.2.6
  an S-(2-hydroxyacyl)glutathione + H2O = a 2-hydroxy carboxylate + glutathione + H(+) [RHEA:21864]
  Cofactors: Zn(2+)
  Function: Thiolesterase that catalyzes the hydrolysis of S-D-lactoyl-glutathione to form glutathione and D-lactic acid.
  Evidence for the pathway: by sequence model
